One subsystem of iRM23NL: Genome-scale metabolic model of Rothia mucilaginosa DSM20746 (BioModels MODEL2310240001), a genome-scale metabolic model of Rothia mucilaginosa ATCC 25296: 2 reactions and 2 genes.

1. Acetyl-CoA carboxylase, EC 6.4.1.2
   Acetyl-CoA + ATP + Bicarbonate → ADP + H+ + Malonyl CoA + Phosphate  (cytosol)

2. Fatty acid  CoA ligase  hexadecanoate, EC 6.2.1.3
   ATP + CoA + Hexadecanoate (n-C16:0) → AMP + Palmitoyl-CoA (n-C16:0CoA) + Diphosphate  (cytosol)
   Genes: ROTMU0001_RS00645 or ROTMU0001_RS02040

Genes: ROTMU0001_RS00645, ROTMU0001_RS02040

Subsystem: Fatty acid biosynthesis